Candidate Homo sapiens genes, from OCR of the figure and alias matching: OSM, GRB2, ELK1, MMP3, EPAS1, MT2A, MMP13

Caption: In zebrafish following FL exposure, the most significantly modulated pathway in skin is the oncostatin M pathway. Molecules shaded in green represent down modulated transcripts and molecules shaded in red represent up-modulated transcripts (Fold Change see , IPA z-score 3.1).
Paper: The Transcriptional Response of Skin to Fluorescent Light Exposure in Viviparous (Xiphophorus) and Oviparous (Danio, Oryzias) Fishes. Mikki Boswell, et al. Comp Biochem Physiol C Toxicol Pharmacol. ;208:77-86. PMC5889750, Figure 7
Pathway figure: In zebrafish following FL exposure, the most significantly modulated pathway in skin is the oncostatin M pathway
